Pathway: L-proline biosynthesis
Organism: Sphingopyxis alaskensis (strain DSM 13593 / LMG 18877 / RB2256) (Sphingomonas alaskensis)

Class: Amino-acid biosynthesis

Sub-pathway: L-glutamate 5-semialdehyde from L-glutamate
Step 1 of 2: Glutamate 5-kinase, gene proB (Sala_2219), UniProt Q1GQZ4, EC 2.7.2.11
  L-glutamate + ATP = L-glutamyl 5-phosphate + ADP [RHEA:14877]
  Location: Cytoplasm
  Function: Catalyzes the transfer of a phosphate group to glutamate to form L-glutamate 5-phosphate.
  Evidence for the pathway: by sequence model
Step 2 of 2: Gamma-glutamyl phosphate reductase, gene proA (Sala_0581), UniProt Q1GVM0, EC 1.2.1.41
  L-glutamate 5-semialdehyde + phosphate + NADP(+) = L-glutamyl 5-phosphate + NADPH + H(+) [RHEA:19541]
  Location: Cytoplasm
  Evidence for the pathway: by sequence model
